Mannose metabolism
Source: PANTHER, through Pathway Commons. Organism: Homo sapiens.
Genes (5): GMPPA, GMPPB, MPI, PMM1, PMM2
Small molecules (5): D-glucose 6-phosphate; D-mannose 1-phosphate; D-mannose 6-phosphate; glucose; keto-D-fructose 6-phosphate
These relations were computed from reaction records, so a cited paper may support only one of the underlying steps.

Relations between its molecules:
- MPI catalyses a step that precedes the step catalysed by PMM1 [PMID 8307007, 9070917, 9119384, 9140401, 10980531]; PMM2 [PMID 6543331, 8307007, 9070917, 9119384, 9140401, 9497260 and 4 more].
- Each of PMM1, PMM2 catalyses a step that precedes the step catalysed by GMPPA, GMPPB [PMID 5946626, 9070917, 9119384, 9140401, 11082198].
- keto-D-fructose 6-phosphate is consumed under control of MPI.
- D-mannose 6-phosphate is consumed under control of PMM1 [PMID 9070917, 9119384, 9140401]; PMM2 [PMID 6543331, 9070917, 9119384, 9140401, 9497260, 10602363 and 2 more].
- D-mannose 1-phosphate is consumed under control of GMPPA, GMPPB.
- D-glucose 6-phosphate is used to produce keto-D-fructose 6-phosphate.
- keto-D-fructose 6-phosphate is used to produce D-mannose 6-phosphate.
- glucose is used to produce D-glucose 6-phosphate.
- D-mannose 6-phosphate is used to produce D-mannose 1-phosphate.
- MPI controls production of D-mannose 6-phosphate [PMID 8307007, 10980531].
- Each of PMM1, PMM2 controls production of D-mannose 1-phosphate.